MNXR174553: Mg2+-ATPase

Reaction: H(+) [side 1] + ADP [side 1] + 1-octadecanoyl-2-hexadecanoyl-sn-glycero-3-phospho-(1'-sn-glycerol) [side 2] + phosphate [side 1] = ATP [side 1] + 1-octadecanoyl-2-hexadecanoyl-sn-glycero-3-phospho-(1'-sn-glycerol) [side 1] + H2O [side 1]
Mass and charge balanced. Transport between compartments.
Compounds:
- H(+) (MNXM1; mnx:PROTON), H, charge 1, SMILES [H+]
- ADP (MNXM40333; chebi:456216), C10H12N5O10P2, charge -3, SMILES NC1=NC=NC2=C1N=CN2[C@@H]1O[C@H](COP(=O)([O-])OP(=O)([O-])[O-])[C@@H](O)[C@H]1O
- 1-octadecanoyl-2-hexadecanoyl-sn-glycero-3-phospho-(1'-sn-glycerol) (MNXM73824; chebi:72831), C40H78O10P, charge -1, SMILES CCCCCCCCCCCCCCCCCC(=O)OC[C@H](COP(=O)([O-])OC[C@@H](O)CO)OC(=O)CCCCCCCCCCCCCCC
- phosphate (MNXM9; chebi:43474), HO4P, charge -2, SMILES [H]OP(=O)([O-])[O-]
- ATP (MNXM3; chebi:30616), C10H12N5O13P3, charge -4, SMILES NC1=NC=NC2=C1N=CN2[C@@H]1O[C@H](COP(=O)([O-])OP(=O)([O-])OP(=O)([O-])[O-])[C@@H](O)[C@H]1O
- H2O (WATER; mnx:WATER), H2O, charge 0, SMILES [H]O[H]
EC numbers: 3.6.3.1 (Transferred entry: 7.6.2.1)

The same reaction in each source database:
- ModelSEED rxn18226 (Mg2+-ATPase; 3.6.3.1-RXN.ce.metaexp.CPD-8262_CPD-8262; ATP phosphohydrolase (phospholipid-flipping); aminophospholipid-transporting ATPase; flippase; phospholipid-translocating ATPase): H2O [inside] + ATP [inside] + 1-18:0-2-16:0-phosphatidylglycerol [inside] = ADP [inside] + Phosphate [inside] + H+ [inside] + 1-18:0-2-16:0-phosphatidylglycerol [outside]
